IPO4
Organism: Homo sapiens
Identifier: Q8TEX9
Protein name: Importin-4

Regulation collected from pathway and interaction resources:
- MYC (Myc proto-oncogene protein) regulates transcription of IPO4 [ENCODE-proximal, HTRIdb; PMID 18414489]
- Binding partners, no direction known: ASF1B [HINT, SPIKE; PMID 17353931, 33961781, 17145710]

Intercellular roles and location: intracellular, transmembrane